Relations of Homo sapiens EDNRA in Comparative Toxicogenomics Database, through Pathway Commons
This database curates links between chemicals and genes. Its gene-to-gene pairs are inferred by rule, often only because both genes are linked to the same chemical, so the cited papers may not show a direct effect.

EDNRA controls expression of PLIN1 [PMID 23650128].
EDNRA has its expression controlled by ESR1 [PMID 19059307]; ESR2 [PMID 19059307]; NOG [PMID 27188386].
EDNRA is affected by 17beta-estradiol [PMID 19943105]; 2-naphthylamine [PMID 18247414]; 4,4'-sulfonyldiphenol [PMID 31601247]; Aflatoxin B2 alpha [PMID 30157460]; Glucose [PMID 31655124]; Licochalcone B [PMID 33647349]; N(alpha)-methyl-L-tryptophan [PMID 31054353]; Nicotine [PMID 18247414]; S-(1,2-dichlorovinyl)-L-cysteine [PMID 35811015]; Selenium [PMID 19244175]; Vitamin E [PMID 19244175]; acrolein [PMID 32699268]; aflatoxin B1 [PMID 27153756, 30157460, 32234424]; agmatine [PMID 35747990]; all-trans-retinoic acid [PMID 18230668, 21934132, 23724009]; alpha-pinene [PMID 32699268]; ambrisentan; aspartame [PMID 31655124]; atrasentan; belinostat [PMID 26272509, 27188386]; benzo[a]pyrene [PMID 18247414, 22228805, 27901495]; bis(2-ethylhexyl) phthalate [PMID 31163220]; bosentan; cocaine [PMID 17420087, 18813882]; dorsomorphin [PMID 27188386].
EDNRA is affected by doxorubicin [PMID 28940058, 29803840]; endocannabinoid [PMID 30102254]; enrasentan; fructose [PMID 9869011, 14568997, 31655124]; fulvestrant [PMID 19943105, 31601247]; gold molecular entity [PMID 34973136]; hexadecanoic acid [PMID 35747990]; lipopolysaccharide [PMID 35811015]; methylmercury chloride [PMID 28001369]; ozone [PMID 32699268]; panobinostat [PMID 26272509, 27188386]; paracetamol [PMID 29067470]; paraquat [PMID 35182771]; phenylmercury acetate [PMID 26272509, 27188386]; progesterone [PMID 21795739]; quartz [PMID 27917503]; raloxifene hydrochloride [PMID 19059307]; rebaudioside A [PMID 31655124]; rotenone [PMID 37210002]; silicon dioxide [PMID 25351596, 25895662]; sitaxentan; sodium arsenite [PMID 25879800]; steviol [PMID 31655124]; stevioside [PMID 31655124]; sulforaphane [PMID 31838189].
EDNRA is affected by sunitinib [PMID 31533062]; tamoxifen [PMID 19059307, 19943105]; temozolomide [PMID 31758290]; testosterone enanthate [PMID 17440010]; trichostatin A [PMID 24935251, 26272509, 27188386]; triclosan [PMID 30510588]; valproic acid [PMID 15901671, 23179753, 24383497, 24896083, 24935251, 25979313 and 4 more]; volatile organic compound [PMID 32699268]; vorinostat [PMID 26272509, 27188386].
EDNRA is in a complex with EDN1 [PMID 7509919].